Drug: Brepocitinib tosylate (USAN)
KEGG drug D11538

Properties
Formula: C18H21F2N7O. C7H8O3S
Exact mass: 561.1970
Mol weight: 561.61

Efficacy
Anti-inflammatory, Tyrosine kinase inhibitor

Targets
JAK1
TYK2

Pathways of the targets
JAK-STAT signaling pathway (hsa04630)
Th1 and Th2 cell differentiation (hsa04658)
Th17 cell differentiation (hsa04659)

Interactions
DDI search

Class
Anti-inflammatory
DG01985  Disease modifying anti-rheumatic drug (DMARD)
DG02020  JAK inhibitor

Classification
Drug groups > Anti-inflammatory > DG01985  Disease modifying anti-rheumatic drug (DMARD) > DG02020  JAK inhibitor > DG03044  Brepocitinib
Target-based classification of drugs > Protein kinases > Non-receptor tyrosine kinases > JAK family > JAK1
Target-based classification of drugs > Protein kinases > Non-receptor tyrosine kinases > JAK family > TYK2

Comment
Treatment of immunological disorders
Chemical structure group: DG03044

Cross-references
CAS: 2140301-96-6
PubChem: 384585514
